Caption: (A) The abundance of the HIF transcription factor is regulated by the 2-oxoglutarate-dependent EglN dioxygenases, which are sensitive to changes in oxygen and metabolism, and by the PI3K–AKT-mTOR pathway, which is involved in nutrient sensing and frequently mutationally activated in cancer. HIF induces the transcription of a number of JmjC histone demethylases.(B) Mutational inactivation of the Krebs Cycle Enzymes SDH and FH leads to the accumulation of succinate and fumarate, respectively, whereas tumor-derived IDH1 and IDH2 mutants produce high levels of R-2-hydroxyglutarate (R-2HG). Succinate, fumarate, and R-2HG can inhibit 2-oxoglutarate-dependent dioxy-genases, including JmjC histone demethylases and TET DNA hydroxylases.
Paper: Influence of Metabolism on Epigenetics and Disease. William G. Kaelin, et al. Cell. ;153(1):56-69. PMC3775362, F6
Pathway figure: Influence of Metabolism on Epigenetics and Disease
